Reaction: H+ + NADPH + Ethyl 3-oxobutanoate <-> NADP+ + Ethyl 3-hydroxybutanoate (SABIO-RK)

Gallus gallus: alcohol dehydrogenase (NADP+) (EC 1.1.1.2). Source: Isolation and characterization of multiforms of aldehyde reductase in chicken kidney (PMID 6343086).
  - H+ + Ethyl 3-oxobutanoate + NADPH => NADP+ + Ethyl 3-hydroxybutanoate; tissue kidney; rate law Michaelis-Menten; pH 6, 25 °C; concentration(NADPH) 8e-05 M, Km(Ethyl 3-oxobutanoate) 0.024 M, Vmax 0.0002033 mol s^-1 g^-1
  - H+ + Ethyl 3-oxobutanoate + NADPH => NADP+ + Ethyl 3-hydroxybutanoate; tissue kidney; rate law Michaelis-Menten; pH 6, 25 °C; Vmax 8.7e-05 mol s^-1 g^-1, concentration(NADPH) 8e-05 M, Km(Ethyl 3-oxobutanoate) 0.0027 M
  - H+ + NADPH + Ethyl 3-oxobutanoate => Ethyl 3-hydroxybutanoate + NADP+; tissue kidney; rate law Michaelis-Menten; pH 6, 25 °C; Vmax 0.0002283 mol s^-1 g^-1, concentration(NADPH) 8e-05 M, Km(Ethyl 3-oxobutanoate) 0.026 M
Gallus gallus: aldehyde reductase (EC 1.1.1.21). Source: Isolation and characterization of multiforms of aldehyde reductase in chicken kidney (PMID 6343086).
  - Ethyl 3-oxobutanoate + H+ + NADPH => NADP+ + Ethyl 3-hydroxybutanoate; tissue kidney; rate law Michaelis-Menten; pH 6, 25 °C; Km(Ethyl 3-oxobutanoate) 0.037 M, Vmax 4e-05 mol s^-1 g^-1, concentration(NADPH) 8e-05 M
  - H+ + NADPH + Ethyl 3-oxobutanoate => NADP+ + Ethyl 3-hydroxybutanoate; tissue kidney; rate law Michaelis-Menten; pH 6, 25 °C; Km(Ethyl 3-oxobutanoate) 0.046 M, Vmax 4.167e-05 mol s^-1 g^-1, concentration(NADPH) 8e-05 M
Tetrahymena pyriformis: 20alpha-hydroxysteroid dehydrogenase (EC 1.1.1.149), P35430. Source: Purification and characterization of a novel dimeric 20 alpha-hydroxysteroid dehydrogenase from Tetrahymena pyriformis (PMID 8280099).
  - NADPH + Ethyl 3-oxobutanoate + H+ => NADP+ + Ethyl 3-hydroxybutanoate; rate law Michaelis-Menten; recombinant; pH 6.5, 25 °C; concentration(NADPH) 0.0001 M, Km(Ethyl 3-oxobutanoate) 6.7e-05 M, Vmax/Km(Ethyl 3-oxobutanoate) 5.667 l g^-1 s^-1, Vmax 0.00038 mol s^-1 g^-1